# ROCK1 (Rho-associated coiled-coil containing protein kinase 1)

Organism: Mus musculus
Source: Phospho.ELM

Substrates and sites (1):
- Marcks (myristoylated alanine rich protein kinase C substrate): S152 ETPKKKKKRFSFKKSFKLSGF; PMID 15708490
